Pathway: L-isoleucine biosynthesis
Organism: Rhodopseudomonas palustris (strain HaA2)

Class: Amino-acid biosynthesis

Sub-pathway: L-isoleucine from 2-oxobutanoate
Step 2 of 4: Ketol-acid reductoisomerase (NADP(+)), gene ilvC (RPB_3341), UniProt Q2IUS3, EC 1.1.1.86
  (2R)-2,3-dihydroxy-3-methylbutanoate + NADP(+) = (2S)-2-acetolactate + NADPH + H(+) [RHEA:22068]
  (2R,3R)-2,3-dihydroxy-3-methylpentanoate + NADP(+) = (S)-2-ethyl-2-hydroxy-3-oxobutanoate + NADPH + H(+) [RHEA:13493]
  Cofactors: Mg(2+)
  Function: Involved in the biosynthesis of branched-chain amino acids (BCAA). Catalyzes an alkyl-migration followed by a ketol-acid reduction of (S)-2-acetolactate (S2AL) to yield (R)-2,3-dihydroxy-isovalerate. In the isomerase reaction, S2AL is rearranged via a Mg-dependent methyl migration to produce 3-hydroxy-3-methyl-2-ketobutyrate (HMKB). In the reductase reaction, this 2-ketoacid undergoes a metal-dependent reduction by NADPH to yield (R)-2,3-dihydroxy-isovalerate.
  Evidence for the pathway: by sequence model
Step 3 of 4: Dihydroxy-acid dehydratase, gene ilvD (RPB_4066), UniProt Q2ISQ1, EC 4.2.1.9
  (2R)-2,3-dihydroxy-3-methylbutanoate => 3-methyl-2-oxobutanoate + H2O [RHEA:24809]
  (2R,3R)-2,3-dihydroxy-3-methylpentanoate => (S)-3-methyl-2-oxopentanoate + H2O [RHEA:27694]
  Cofactors: [2Fe-2S] cluster, Mg(2+)
  Function: Functions in the biosynthesis of branched-chain amino acids. Catalyzes the dehydration of (2R,3R)-2,3-dihydroxy-3-methylpentanoate (2,3-dihydroxy-3-methylvalerate) into 2-oxo-3-methylpentanoate (2-oxo-3-methylvalerate) and of (2R)-2,3-dihydroxy-3-methylbutanoate (2,3-dihydroxyisovalerate) into 2-oxo-3-methylbutanoate (2-oxoisovalerate), the penultimate precursor to L-isoleucine and L-valine, respectively.
  Evidence for the pathway: by sequence model
